Pathway figure: The signaling pathways involved in MA-mediated expression levels of IL-6 and IL-8
Paper: Involvement of metabotropic glutamate receptor 5, AKT/PI3K Signaling and NF-κB pathway in methamphetamine-mediated increase in IL-6 and IL-8 expression in astrocytes. Ankit Shah, et al. J Neuroinflammation. 2012;9:52-52. PMC3338363, F5
Possible Homo sapiens genes, matched automatically to the figure's text: GRM5, AKT1, AKT2, AKT3, PIK3CA, PIK3CB, PIK3CD, PIK3CG, PIK3R3, PIK3R4, PIK3R5, PIK3R6, PIK3R1, PIK3R2, CHUK, IKBKB, IKBKG, IKBKE, TBK1, CD40, ARHGEF7, ASCC1, H3P40, RELA, SYT1, GORASP1, WNK1, IL6, CXCL8

Caption: Schematic of the signaling pathways involved in MA-mediated expression levels of IL-6 and IL-8. Exposure to MA leads to the activation of excitatory neurotransmitters and leads to mGluR5-mediated activation of Akt/PI3K signaling pathways. Activated Akt/PI3K phosphorylates IKK which results in the phosporylation of p-IκB and releases the heterodimeric NF-κB (p50/p65) in the cytoplasm. NF-κB then translocates from the cytoplasm to the nucleus and leads to enhanced IL-6 and IL-8 expression in astrocytes. IKK, inhibitory Kappa B kinase; MA, methamphetamine; mGluR5, metabotropic glutamate receptor-5; NF-κB, nuclear factor-Kappa B.
